Pathway: gluconeogenesis
Organism: Yersinia pestis (strain Pestoides F)

Class: Carbohydrate biosynthesis

Member: Fructose-1,6-bisphosphatase class 1, gene fbp (YPDSF_3569), UniProt A4TRK7, EC 3.1.3.11
  beta-D-fructose 1,6-bisphosphate + H2O = beta-D-fructose 6-phosphate + phosphate [RHEA:11064]
  Cofactors: Mg(2+)
  Location: Cytoplasm
  Evidence for the pathway: by sequence model
Member: Phosphoenolpyruvate carboxykinase (ATP), gene pckA (YPDSF_0065), UniProt A4TGS8, EC 4.1.1.49
  oxaloacetate + ATP = phosphoenolpyruvate + ADP + CO2 [RHEA:18617]
  Cofactors: Mn(2+)
  Location: Cytoplasm
  Evidence for the pathway: by sequence model
Member: Glucose-6-phosphate isomerase, gene pgi (YPDSF_0182), UniProt A4TH39, EC 5.3.1.9
  alpha-D-glucose 6-phosphate = beta-D-fructose 6-phosphate [RHEA:11816]
  Location: Cytoplasm
  Function: Catalyzes the reversible isomerization of glucose-6-phosphate to fructose-6-phosphate.
  Evidence for the pathway: by sequence model
Member: Triosephosphate isomerase, gene tpiA (YPDSF_3818), UniProt A4TSA1, EC 5.3.1.1
  D-glyceraldehyde 3-phosphate = dihydroxyacetone phosphate [RHEA:18585]
  Location: Cytoplasm
  Evidence for the pathway: by sequence model
